A drug group

The drug group described above: Nizofenone
KEGG drug group DG00980

Members:
  D08280  Nizofenone (INN)
  D01465  Nizofenone fumarate (JAN)

Comment:
  ATC code: N06BX10
